Escherichia coli str. B substr. BL21(DE3) (BioModels MODEL2408040002): Purine metabolism
Organism: Escherichia coli
87 reactions and 67 genes.
The model assigns no subsystems; reactions are grouped by the KEGG pathway of their KEGG reaction, so a group may be only a fragment of its pathway.

1. Pyruvate kinase (PYK), EC 2.7.1.40
   ADP + H+ + Phosphoenolpyruvate => ATP + Pyruvate  (cytosol)
   Genes: pykA or pykF

2. Nucleoside diphosphatase  GDP (NDP3), EC 3.6.1.42, 3.6.1.5, 3.6.1.6
   GDP + H2O => GMP + H+ + Phosphate  (cytosol)
   Genes: nudJ or yibQ

3. 5'-nucleotidase (GMP) (NTD9), EC 3.1.3.5
   GMP + H2O => Guanosine + Phosphate  (cytosol)
   Genes: umpG or yrfG or umpH

4. Purine-nucleoside phosphorylase (Guanosine) (PUNP3), EC 2.4.2.1, 2.4.2.15
   Guanosine + Phosphate <=> Guanine + Alpha-D-Ribose 1-phosphate  (cytosol)
   Genes: deoD

5. Guanine deaminase (GUAD), EC 3.5.4.3
   Guanine + H2O + H+ => Ammonium + Xanthine  (cytosol)
   Genes: guaD

6. Xanthine phosphoribosyltransferase (XPPT), EC 2.4.2.22, 2.4.2.8
   5-Phospho-alpha-D-ribose 1-diphosphate + Xanthine => Diphosphate + Xanthosine 5'-phosphate  (cytosol)
   Genes: gpt

7. 5'-nucleotidase (XMP) (NTD10), EC 3.1.3.5
   H2O + Xanthosine 5'-phosphate => Phosphate + Xanthosine  (cytosol)
   Genes: umpG

8. Xanthosine hydrolase (XTSNH), EC 3.2.2.1
   H2O + Xanthosine => D-Ribose + Xanthine  (cytosol)
   Genes: rihC

9. Xanthine dehydrogenase (XAND), EC 1.17.1.4
   H2O + NAD+ + Xanthine => H+ + NADH + Urate  (cytosol)
   Genes: xdhB and xdhA and xdhC

10. GMP synthase (GMPS2), EC 6.3.5.2
   ATP + L-Glutamine + H2O + Xanthosine 5'-phosphate => AMP + L-Glutamate + GMP + 2 H+ + Diphosphate  (cytosol)
   Genes: guaA

11. Guanylate kinase (GMP:ATP) (GK1), EC 2.7.4.8
   ATP + GMP <=> ADP + GDP  (cytosol)
   Genes: gmk

12. GMP reductase (GMPR), EC 1.7.1.7
   GMP + 2 H+ + NADPH => IMP + NADP+ + Ammonium  (cytosol)
   Genes: guaC

13. IMP cyclohydrolase (IMPC), EC 2.1.2.3, 3.5.4.10
   H2O + IMP <=> 5-Formamido-1-(5-phospho-D-ribosyl)imidazole-4-carboxamide  (cytosol)
   Genes: purH

14. Phosphoribosylaminoimidazolecarboxamide formyltransferase (AICART), EC 2.1.2.3
   10-Formyltetrahydrofolate + 5-Amino-1-(5-Phospho-D-ribosyl)imidazole-4-carboxamide <=> 5-Formamido-1-(5-phospho-D-ribosyl)imidazole-4-carboxamide + 5,6,7,8-Tetrahydrofolate  (cytosol)
   Genes: purH

15. Phosphoribosylglycinamide formyltransferase (GARFT), EC 2.1.2.2
   10-Formyltetrahydrofolate + N1-(5-Phospho-D-ribosyl)glycinamide <=> N2-Formyl-N1-(5-phospho-D-ribosyl)glycinamide + H+ + 5,6,7,8-Tetrahydrofolate  (cytosol)
   Genes: purN

16. IMP dehydrogenase (IMPD), EC 1.1.1.205
   H2O + IMP + NAD+ => H+ + NADH + Xanthosine 5'-phosphate  (cytosol)
   Genes: guaB

17. GMP synthase (GMPS), EC 6.3.5.2
   ATP + Ammonium + Xanthosine 5'-phosphate => AMP + GMP + 2 H+ + Diphosphate  (cytosol)
   Genes: guaA

18. Adenylosuccinate synthase (ADSS), EC 6.3.4.4
   L-Aspartate + GTP + IMP => N6-(1,2-Dicarboxyethyl)-AMP + GDP + 2 H+ + Phosphate  (cytosol)
   Genes: purA

19. Adenylsuccinate lyase (ADSL1r), EC 4.3.2.2
   N6-(1,2-Dicarboxyethyl)-AMP <=> AMP + Fumarate  (cytosol)
   Genes: purB

20. 5'-nucleotidase (IMP) (NTD11), EC 3.1.3.5, 3.1.3.99
   H2O + IMP => Inosine + Phosphate  (cytosol)
   Genes: umpG or yrfG

21. Purine-nucleoside phosphorylase (Inosine) (PUNP5), EC 2.4.2.1, 2.4.2.15
   Inosine + Phosphate <=> Hypoxanthine + Alpha-D-Ribose 1-phosphate  (cytosol)
   Genes: deoD

22. Hypoxanthine phosphoribosyltransferase (Hypoxanthine) (HXPRT), EC 2.4.2.8
   Hypoxanthine + 5-Phospho-alpha-D-ribose 1-diphosphate => IMP + Diphosphate  (cytosol)
   Genes: gpt or hpt

23. Purine-nucleoside phosphorylase (Deoxyinosine) (PUNP6), EC 2.4.2.1, 2.4.2.4
   Deoxyinosine + Phosphate <=> 2-Deoxy-D-ribose 1-phosphate + Hypoxanthine  (cytosol)
   Genes: deoD

24. Purine-nucleoside phosphorylase (Deoxyadenosine) (PUNP2), EC 2.4.2.1
   Deoxyadenosine + Phosphate <=> 2-Deoxy-D-ribose 1-phosphate + Adenine  (cytosol)
   Genes: deoD

25. Purine-nucleoside phosphorylase (Deoxyguanosine) (PUNP4), EC 2.4.2.1, 2.4.2.4
   Deoxyguanosine + Phosphate <=> 2-Deoxy-D-ribose 1-phosphate + Guanine  (cytosol)
   Genes: deoD

26. Guanine phosphoribosyltransferase (GUAPRT), EC 2.4.2.22, 2.4.2.7, 2.4.2.8
   Guanine + 5-Phospho-alpha-D-ribose 1-diphosphate => GMP + Diphosphate  (cytosol)
   Genes: hpt or gpt

27. Purine-nucleoside phosphorylase (Adenosine) (PUNP1), EC 2.4.2.1
   Adenosine + Phosphate <=> Adenine + Alpha-D-Ribose 1-phosphate  (cytosol)
   Genes: deoD

28. Adenine phosphoribosyltransferase (ADPT), EC 2.4.2.7, 2.4.2.8
   Adenine + 5-Phospho-alpha-D-ribose 1-diphosphate => AMP + Diphosphate  (cytosol)
   Genes: apt

29. Adenine deaminase (ADD), EC 3.5.4.2
   Adenine + H2O + H+ => Hypoxanthine + Ammonium  (cytosol)
   Genes: adeD

30. Hypoxanthine dehydrogenase (HXAND), EC 1.17.1.4
   H2O + Hypoxanthine + NAD+ => H+ + NADH + Xanthine  (cytosol)
   Genes: xdhB and xdhA and xdhC

31. Insosine kinase (INSK), EC 2.7.1.73
   ATP + Inosine => ADP + H+ + IMP  (cytosol)
   Genes: gsk

32. Inosine hydrolase (INSH), EC 3.2.2.1, 3.2.2.2, 3.2.2.8
   H2O + Inosine => Hypoxanthine + D-Ribose  (cytosol)
   Genes: rihC

33. Guanosine kinase (GSNK), EC 2.7.1.73
   ATP + Guanosine => ADP + GMP + H+  (cytosol)
   Genes: gsk

34. Nucleoside triphosphate pyrophosphorylase (gtp) (NTPP2), EC 3.6.1.-, 3.6.1.8, 3.6.1.9
   GTP + H2O => GMP + H+ + Diphosphate  (cytosol)
   Genes: mutT or mazG

35. Phosphoribosylaminoimidazole carboxylase (mutase rxn) (AIRC3), EC 5.4.99.18
   5-amino-1-(5-phospho-D-ribosyl)imidazole-4-carboxylate <=> 5-phosphoribosyl-5-carboxyaminoimidazole  (cytosol)
   Genes: purE

36. Ribonucleoside-diphosphate reductase (ADP) (RNDR1), EC 1.17.4.1
   ADP + Reduced thioredoxin => DADP + H2O + Oxidized thioredoxin  (cytosol)
   Genes: (trxC and nrdB and nrdA) or (trxA and nrdB and nrdA)

37. Nucleoside-diphosphate kinase (ATP:dADP) (NDPK8), EC 2.7.4.6
   ATP + DADP <=> ADP + DATP  (cytosol)
   Genes: adk or ndk

38. Deoxyadenylate kinase (DADK), EC 2.7.4.11, 2.7.4.13, 2.7.4.3
   ATP + DAMP <=> ADP + DADP  (cytosol)
   Genes: adk

39. 5'-nucleotidase (dAMP) (NTD6), EC 3.1.3.5, 3.1.3.89
   DAMP + H2O => Deoxyadenosine + Phosphate  (cytosol)
   Genes: yfbR or umpG

40. Deoxyadenosine deaminase (DADA), EC 3.5.4.4
   Deoxyadenosine + H2O + H+ => Deoxyinosine + Ammonium  (cytosol)
   Genes: add

41. Adenylate kinase (ADK1), EC 2.7.4.3
   AMP + ATP <=> 2 ADP  (cytosol)
   Genes: adk

42. GTP diphosphokinase (GTPDPK), EC 2.7.6.5
   ATP + GTP => AMP + Guanosine 3'-diphosphate 5'-triphosphate + H+  (cytosol)
   Genes: relA

43. Guanosine-5'-triphosphate,3'-diphosphate diphosphatase (GTPDPDP), EC 3.6.1.11, 3.6.1.40
   Guanosine 3'-diphosphate 5'-triphosphate + H2O => H+ + Phosphate + Guanosine 3',5'-bis(diphosphate)  (cytosol)
   Genes: gpp

44. Guanosine-3',5'-bis(diphosphate) 3'-diphosphatase (PPGPPDP), EC 3.1.7.2
   H2O + Guanosine 3',5'-bis(diphosphate) => GDP + Diphosphate  (cytosol)
   Genes: spoT

45. Nucleoside-diphosphate kinase (ATP:GDP) (NDPK1), EC 2.7.4.6
   ATP + GDP <=> ADP + GTP  (cytosol)
   Genes: adk or ndk

46. 5'-nucleotidase (AMP) (NTD7), EC 3.1.3.5
   AMP + H2O => Adenosine + Phosphate  (cytosol)
   Genes: yrfG or umpG or umpH

47. Adenosine hydrolase (ADNUC), EC 3.2.2.1, 3.2.2.7, 3.2.2.8
   Adenosine + H2O => Adenine + D-Ribose  (cytosol)
   Genes: rihC

48. Adenosine deaminase (ADA), EC 3.5.4.4
   Adenosine + H2O + H+ => Inosine + Ammonium  (cytosol)
   Genes: add

49. Adenosine kinase (ADNK1), EC 2.7.1.20, 2.7.1.74
   Adenosine + ATP => ADP + AMP + H+  (cytosol)
   Genes: adk

50. Ureidoglycolate hydrolase (UGLYCH), EC 3.5.1.116, 3.5.3.19
   H2O + 2 H+ + (-)-Ureidoglycolate => CO2 + Glyoxylate + 2 Ammonium  (cytosol)
   Genes: allA

51. Ureidoglycolate dehydrogenase (URDGLYCD), EC 1.1.1.154, 1.1.1.350
   NAD+ + (-)-Ureidoglycolate => H+ + NADH + Oxalureate  (cytosol)
   Genes: allD

52. Oxamate transcarbamoylase (OXAMTC), EC 2.1.3.5
   Oxalureate + Phosphate => Carbamoyl phosphate + Oxamate  (cytosol)

53. Carbamate kinase (CBMKr), EC 2.7.2.2
   ATP + CO2 + Ammonium <=> ADP + Carbamoyl phosphate + 2 H+  (cytosol)
   Genes: ybcF

54. Nucleoside triphosphate pyrophosphorylase (atp) (NTPP6), EC 3.6.1.8, 3.6.1.9
   ATP + H2O => AMP + H+ + Diphosphate  (cytosol)
   Genes: mazG or ycaO

55. Glutamine phosphoribosyldiphosphate amidotransferase (GLUPRT), EC 2.4.2.14
   L-Glutamine + H2O + 5-Phospho-alpha-D-ribose 1-diphosphate => L-Glutamate + Diphosphate + 5-Phospho-beta-D-ribosylamine  (cytosol)
   Genes: purF

56. Phosphoribosylglycinamide synthase (PRAGSr), EC 6.3.4.13
   ATP + Glycine + 5-Phospho-beta-D-ribosylamine <=> ADP + N1-(5-Phospho-D-ribosyl)glycinamide + H+ + Phosphate  (cytosol)
   Genes: purD

57. Ap4A hydrolase (AP4AH), EC 3.6.1.41
   P1,P4-Bis(5'-adenosyl) tetraphosphate + H2O => 2 ADP + 2 H+  (cytosol)
   Genes: apaH

58. Adenylate cyclase (ADNCYC), EC 4.6.1.1
   ATP => CAMP + Diphosphate  (cytosol)
   Genes: cyaA

59. 3',5'-cyclic-nucleotide phosphodiesterase (PDE1), EC 3.1.4.17, 3.1.4.53
   CAMP + H2O => AMP + H+  (cytosol)
   Genes: dosP or cpdA

60. Nucleoside-triphosphatase (GTP) (NTP3), EC 3.6.1.15, 3.6.1.5, 3.6.5.1, 3.6.5.2, 3.6.5.3, 3.6.5.4, 3.6.5.5, 3.6.5.6
   GTP + H2O => GDP + H+ + Phosphate  (cytosol)
   Genes: selB or argK or yjiA or rsgA or hypB or yeiR or hflX

61. Adenylyl-sulfate kinase (ADSK), EC 2.7.1.25
   Adenosine 5'-phosphosulfate + ATP => ADP + H+ + 3'-Phosphoadenylyl sulfate  (cytosol)
   Genes: cysC

62. Nucleoside-triphosphatase (GTP) (periplasm) (NTP3pp), EC 3.6.1.15, 3.6.1.5, 3.6.5.1, 3.6.5.2, 3.6.5.3, 3.6.5.4, 3.6.5.5, 3.6.5.6
   GTP + H2O => GDP + H+ + Phosphate  (periplasm)
   Genes: appA

63. 5'-nucleotidase (dGMP) (NTD8pp), EC 3.1.3.5, 3.1.3.89
   DGMP + H2O => Deoxyguanosine + Phosphate  (periplasm)
   Genes: aphA or ushA

64. Guanylate cyclase (GUACYC), EC 4.6.1.1, 4.6.1.2
   GTP => 3',5'-Cyclic GMP + Diphosphate  (cytosol)

65. 3',5'-cyclic-nucleotide phosphodiesterase (PDE4), EC 3.1.4.17, 3.1.4.35
   3',5'-Cyclic GMP + H2O => GMP + H+  (cytosol)
   Genes: dosP

66. 2',3'-cyclic-nucleotide phosphodiesterase (GMP) (periplasm) (23PDE9pp), EC 3.1.4.16
   2',3'-Cyclic GMP + H2O => Guanosine 3 phosphate + H+  (periplasm)
   Genes: cpdB

67. 3'-nucleotidase (GMP) (periplasm) (3NTD9pp), EC 3.1.3.6
   Guanosine 3 phosphate + H2O => Guanosine + Phosphate  (periplasm)
   Genes: cpdB or phoA

68. Nucleoside triphosphate pyrophosphorylase (itp) (NTPP9), EC 3.6.1.-, 3.6.1.8, 3.6.1.9
   H2O + ITP => H+ + IMP + Diphosphate  (cytosol)
   Genes: rdgB

69. Nucleoside triphosphate pyrophosphorylase (ditp) (NTPP10), EC 3.6.1.-, 3.6.1.66
   DITP(4-) + H2O => DIMP C10H12N4O7P + H+ + Diphosphate  (cytosol)
   Genes: rdgB

70. Nucleoside triphosphate pyrophosphorylase (xtp) (NTPP11), EC 3.6.1.-, 3.6.1.66
   H2O + XTP => H+ + Diphosphate + Xanthosine 5'-phosphate  (cytosol)
   Genes: rdgB

71. 5'-nucleotidase (XMP) (NTD10pp), EC 3.1.3.5
   H2O + Xanthosine 5'-phosphate => Phosphate + Xanthosine  (periplasm)
   Genes: aphA or ushA

72. 5'-nucleotidase (dAMP) (NTD6pp), EC 3.1.3.5, 3.1.3.89
   DAMP + H2O => Deoxyadenosine + Phosphate  (periplasm)
   Genes: ushA or aphA

73. 5'-nucleotidase (AMP) (NTD7pp), EC 3.1.3.5
   AMP + H2O => Adenosine + Phosphate  (periplasm)
   Genes: aphA or ushA or phoA

74. 5'-nucleotidase (GMP) (NTD9pp), EC 3.1.3.5
   GMP + H2O => Guanosine + Phosphate  (periplasm)
   Genes: aphA or ushA or phoA

75. 2',3'-cyclic-nucleotide phosphodiesterase (AMP) (periplasm) (23PDE7pp), EC 3.1.4.16
   2',3'-Cyclic AMP + H2O => 3 AMP + H+  (periplasm)
   Genes: cpdB

76. 3'-nucleotidase (AMP) (periplasm) (3NTD7pp), EC 3.1.3.6
   3 AMP + H2O => Adenosine + Phosphate  (periplasm)
   Genes: cpdB or phoA

77. ATP maintenance requirement (ATPM), EC 3.6.1.15, 3.6.1.3, 3.6.1.5, 3.6.1.8, 3.6.3.1, 3.6.3.10, 3.6.3.11, 3.6.3.12, 3.6.3.14, 3.6.3.15, 3.6.3.16, 3.6.3.17, 3.6.3.18, 3.6.3.19, 3.6.3.2, 3.6.3.20, 3.6.3.21, 3.6.3.22, 3.6.3.23, 3.6.3.24, 3.6.3.25, 3.6.3.26, 3.6.3.27, 3.6.3.28, 3.6.3.29, 3.6.3.3, 3.6.3.30, 3.6.3.31, 3.6.3.32, 3.6.3.33, 3.6.3.34, 3.6.3.35, 3.6.3.36, 3.6.3.37, 3.6.3.38, 3.6.3.39, 3.6.3.4, 3.6.3.40, 3.6.3.41, 3.6.3.42, 3.6.3.43, 3.6.3.44, 3.6.3.46, 3.6.3.47, 3.6.3.48, 3.6.3.49, 3.6.3.5, 3.6.3.50, 3.6.3.51, 3.6.3.52, 3.6.3.53, 3.6.3.54, 3.6.3.6, 3.6.3.7, 3.6.3.8, 3.6.3.9, 3.6.4.1, 3.6.4.10, 3.6.4.11, 3.6.4.12, 3.6.4.13, 3.6.4.2, 3.6.4.3, 3.6.4.4, 3.6.4.5, 3.6.4.6, 3.6.4.7, 3.6.4.8, 3.6.4.9
   ATP + H2O => ADP + H+ + Phosphate  (cytosol)

78. Ribonucleoside-diphosphate reductase (GDP) (RNDR2), EC 1.17.4.1
   GDP + Reduced thioredoxin => DGDP + H2O + Oxidized thioredoxin  (cytosol)
   Genes: (trxA and nrdB and nrdA) or (trxC and nrdB and nrdA)

79. Nucleoside-diphosphate kinase (ATP:dGDP) (NDPK5), EC 2.7.4.6
   ATP + DGDP <=> ADP + DGTP  (cytosol)
   Genes: adk or ndk

80. Nucleoside triphosphate pyrophosphorylase (dgtp) (NTPP1), EC 3.6.1.-, 3.6.1.19, 3.6.1.9
   DGTP + H2O => DGMP + H+ + Diphosphate  (cytosol)
   Genes: mutT or mazG

81. Deoxyguanylate kinase (dGMP:ATP) (DGK1), EC 2.7.4.12, 2.7.4.13, 2.7.4.8
   ATP + DGMP <=> ADP + DGDP  (cytosol)
   Genes: gmk

82. 5'-nucleotidase (dGMP) (NTD8), EC 3.1.3.5, 3.1.3.89
   DGMP + H2O => Deoxyguanosine + Phosphate  (cytosol)
   Genes: yrfG or umpG or yfbR

83. Nucleoside triphosphate tripolyhydrolase (NTPTP1), EC 3.1.5.1
   DGTP + H2O => Deoxyguanosine + Inorganic triphosphate  (cytosol)
   Genes: dgt

84. 5'-nucleotidase (IMP) (NTD11pp), EC 3.1.3.5, 3.1.3.99
   H2O + IMP => Inosine + Phosphate  (periplasm)
   Genes: ushA or aphA

85. Nucleoside-triphosphatase (ATP) (NTP1), EC 3.6.1.15, 3.6.1.3, 3.6.1.5, 3.6.1.8, 3.6.3.1, 3.6.3.10, 3.6.3.11, 3.6.3.12, 3.6.3.14, 3.6.3.15, 3.6.3.16, 3.6.3.17, 3.6.3.18, 3.6.3.19, 3.6.3.2, 3.6.3.20, 3.6.3.21, 3.6.3.22, 3.6.3.23, 3.6.3.24, 3.6.3.25, 3.6.3.26, 3.6.3.27, 3.6.3.28, 3.6.3.29, 3.6.3.3, 3.6.3.30, 3.6.3.31, 3.6.3.32, 3.6.3.33, 3.6.3.34, 3.6.3.35, 3.6.3.36, 3.6.3.37, 3.6.3.38, 3.6.3.39, 3.6.3.4, 3.6.3.40, 3.6.3.41, 3.6.3.42, 3.6.3.43, 3.6.3.44, 3.6.3.46, 3.6.3.47, 3.6.3.48, 3.6.3.49, 3.6.3.5, 3.6.3.50, 3.6.3.51, 3.6.3.52, 3.6.3.53, 3.6.3.54, 3.6.3.6, 3.6.3.7, 3.6.3.8, 3.6.3.9, 3.6.4.1, 3.6.4.10, 3.6.4.11, 3.6.4.12, 3.6.4.13, 3.6.4.2, 3.6.4.3, 3.6.4.4, 3.6.4.5, 3.6.4.6, 3.6.4.7, 3.6.4.8, 3.6.4.9
   ATP + H2O => ADP + H+ + Phosphate  (cytosol)
   Genes: hscC or rsgA

86. Nucleoside-triphosphatase (ITP) (NTP10), EC 3.6.1.-, 3.6.1.5
   H2O + ITP => H+ + IDP + Phosphate  (cytosol)
   Genes: rsgA or yjjX

87. Pyruvate kinase(3) (PYK3), EC 2.7.1.40
   GDP + H+ + Phosphoenolpyruvate => GTP + Pyruvate  (cytosol)
   Genes: pykA

Genes: purH, guaB, gpt, hpt, adk, ndk, pykA, pykF, nudJ, yibQ, mutT, mazG, dgt, purE, deoD, trxC, nrdB, nrdA, trxA, gsk, yfbR, umpG, yrfG, umpH, apt, gmk, rihC, relA, guaD, guaA, add, adeD, purA, allA, allD, ybcF, ycaO, purF, guaC, purN, purD, apaH, cyaA, selB, argK, yjiA, rsgA, hypB, yeiR, hflX, cysC, appA, aphA, ushA, spoT, cpdB, rdgB, phoA, gpp, xdhB, xdhA, xdhC, dosP, cpdA, hscC, purB, yjjX